alpha-Kdo-(2->4)-alpha-Kdo-(2->6)-lipid IVA (P. gingivalis) (cpd46247) in ModelSEED biochemistry

formula C93H166N2O37P2, charge -6, mass 1966.273; SMILES CCCCCCCCCCCCC[C@@H](O)CC(=O)O[C@H]1[C@H](O)[C@@H](CO[C@@H]2O[C@H](CO[C@]3(C(=O)[O-])C[C@@H](O[C@]4(C(=O)[O-])C[C@@H](O)[C@@H](O)[C@@H]([C@H](O)CO)O4)[C@@H](O)[C@@H]([C@H](O)CO)O3)[C@@H](OP(=O)([O-])[O-])[C@H](OC(=O)C[C@H](O)CCCCCCCCCC(C)C)[C@H]2NC(=O)C[C@H](O)CCCCCCCCCCCC(C)C)O[C@H](OP(=O)([O-])[O-])[C@@H]1NC(=O)C[C@H](O)CCCCCCCCCCCC(C)C; InChIKey HHYJWGKTFBJMHP-MBLMVFBHSA-H

Synonyms: (Kdo)2-lipid IVA (P. gingivalis)

MetaCyc CPD-24239

Formed in:
- CMP-KDO + alpha-Kdo-(2->6)-lipid IVA (P. gingivalis) => CMP + H+ + alpha-Kdo-(2->4)-alpha-Kdo-(2->6)-lipid IVA (P. gingivalis) (rxn60118)
Consumed in:
- H+ + Palmitoyl-ACP + alpha-Kdo-(2->4)-alpha-Kdo-(2->6)-lipid IVA (P. gingivalis) <=> ACP + P. gingivalis Kdo2-lipid A (penta-acylated, bis-phosphorylated) (rxn57894)